tri-(2-chloroisopropyl)phosphate
Phalacrocorax auritus, Comparative Toxicogenomics Database, MeSH C072782

Effects on cell and tissue processes:
- tri-(2-chloroisopropyl)phosphate results in decreased cell population proliferation, in Embryo, Nonmammalian, Hepatocytes, Cells, Cultured (PMID 26894911)
